Pathway figure: Exploring TTN variants as genetic insights into cardiomyopathy pathogenesis and potential emerging clues to molecular mechanisms in cardiomyopathies
Paper: Exploring TTN variants as genetic insights into cardiomyopathy pathogenesis and potential emerging clues to molecular mechanisms in cardiomyopathies. Amir Ghaffari Jolfayi, et al. Sci Rep. 2024;14(NA). PMC10912352, F4
Possible Homo sapiens genes, matched automatically to the figure's text: CAMP

Caption: Illustration of the intricate signaling pathway implicated in the development of cardiomyopathy associated with Titin and other related proteins
